MNXR162200: Phospholipase D (20:5(5Z,8Z,11Z,14Z,17Z)/16:0) (phosphatidylethanolamine)

Reaction: 1-5,8,11,14,17-eicosapentaenoyl-2-hexadecanoyl-sn-glycerol-3-phosphate (MNXM1093573) + ethanolamine (MNXM218) = Phosphatidylethanolamine(20:5(5Z,8Z,11Z,14Z,17Z)/16:0) (MNXM1093900) + H2O (WATER)
Not balanced or not checked.
Compounds:
- 1-5,8,11,14,17-eicosapentaenoyl-2-hexadecanoyl-sn-glycerol-3-phosphate (MNXM1093573; biggM:pa205n3160)
- ethanolamine (MNXM218; chebi:57603), C2H8NO, charge 1, SMILES [NH3+]CCO
- Phosphatidylethanolamine(20:5(5Z,8Z,11Z,14Z,17Z)/16:0) (MNXM1093900; biggM:pe205n3160)
- H2O (WATER; mnx:WATER), H2O, charge 0, SMILES [H]O[H]

The same reaction in each source database:
- BiGG PLDPE_EPA_PALM_c (Phospholipase D (20:5(5Z,8Z,11Z,14Z,17Z)/16:0) (phosphatidylethanolamine)): Ethanolamine + H+ + 1-5,8,11,14,17-eicosapentaenoyl-2-hexadecanoyl-sn-glycerol-3-phosphate = H2O H2O + Phosphatidylethanolamine(20:5(5Z,8Z,11Z,14Z,17Z)/16:0)
